# Ethylbenzene degradation (PW248106)

Organism: Aromatoleum aromaticum
Category: Metabolic

## Description
Ethylbenzene degradation involves a sequence of enzymatic activities that allow bacteria to use ethylbenzene as both a carbon and energy source. Due to its hydrophobic nature, ethylbenzene can enter bacterial cells via passive diffusion across the cell membrane. Once inside, the enzyme ethylbenzene dehydrogenase activates ethylbenzene, converting it to (S)-1-phenylethanol, which is then transformed to acetophenone by (S)-1-phenylethanol dehydrogenase. Acetophenone is further converted to Benzoylacetyl-CoA, which enters the benzoate degradation route, where energy is generated and different compounds, including folate, are synthesised.

## Genes in the diagram
ebdC, ped, apc4, bclA

## Compounds and other labels in the diagram
Acetophenone; Acetyl-CoA; Adenosine diphosphate; Adenosine triphosphate; Benzoyl-CoA; Benzoyl acetyl-CoA; Coenzyme A; Diphosphoric acid; Ethylbenzene; Hydrogen carbonate; Hydrogen Ion; NAD; NADH; Phosphate; Water